Kinetic measurements of one enzymatic reaction
Oryctolagus cuniculus: enzyme. Source: L-kynurenine: A fluorescent probe of serum albumins (PMID 4675903).
  - forward direction

Reaction: L-Kynurenine + Rabbit serum albumin <-> RSA-Kynurenine-Complex (SABIO-RK)